Organism: Cronobacter sakazakii (strain ATCC BAA-894) (Enterobacter sakazakii)

Sub-pathway: acetyl-CoA from acetate
Step 1 of 2: Acetate kinase, gene ackA (ESA_00923), UniProt A7MH28, EC 2.7.2.1
  acetate + ATP = acetyl phosphate + ADP [RHEA:11352]
  Cofactors: Mg(2+), Mn(2+)
  Location: Cytoplasm
  Function: Catalyzes the formation of acetyl phosphate from acetate and ATP. Can also catalyze the reverse reaction.
  Evidence for the pathway: by sequence model

Pathway: acetyl-CoA biosynthesis (metabolic intermediate biosynthesis) in Cronobacter sakazakii (strain ATCC BAA-894) (Enterobacter sakazakii).
